Pathway: riboflavin biosynthesis
Organism: Bacillus thuringiensis subsp. konkukian (strain 97-27)

Class: Cofactor biosynthesis

Sub-pathway: 2-hydroxy-3-oxobutyl phosphate from D-ribulose 5-phosphate
Step 1 of 1: Riboflavin biosynthesis protein RibBA, gene ribBA (BT9727_3853), UniProt Q6HE54, EC 4.1.99.12, 3.5.4.25
  D-ribulose 5-phosphate = (2S)-2-hydroxy-3-oxobutyl phosphate + formate + H(+) [RHEA:18457]
  GTP + 4 H2O = 2,5-diamino-6-hydroxy-4-(5-phosphoribosylamino)-pyrimidine + formate + 2 phosphate + 3 H(+) [RHEA:23704]
  Cofactors: Mg(2+), Mn(2+), Zn(2+)
  Function: Catalyzes the conversion of D-ribulose 5-phosphate to formate and 3,4-dihydroxy-2-butanone 4-phosphate.
  Function: Catalyzes the conversion of GTP to 2,5-diamino-6-ribosylamino-4(3H)-pyrimidinone 5'-phosphate (DARP), formate and pyrophosphate.
  Evidence for the pathway: by sequence model

Sub-pathway: 5-amino-6-(D-ribitylamino)uracil from GTP
Step 1 of 4: Riboflavin biosynthesis protein RibBA, gene ribBA (BT9727_3853), UniProt Q6HE54, EC 4.1.99.12, 3.5.4.25
  D-ribulose 5-phosphate = (2S)-2-hydroxy-3-oxobutyl phosphate + formate + H(+) [RHEA:18457]
  GTP + 4 H2O = 2,5-diamino-6-hydroxy-4-(5-phosphoribosylamino)-pyrimidine + formate + 2 phosphate + 3 H(+) [RHEA:23704]
  Cofactors: Mg(2+), Mn(2+), Zn(2+)
  Evidence for the pathway: by sequence model

Sub-pathway: riboflavin from 2-hydroxy-3-oxobutyl phosphate and 5-amino-6-(D-ribitylamino)uracil
Step 1 of 2: 6,7-dimethyl-8-ribityllumazine synthase, gene ribH (BT9727_3854), UniProt Q6HE53, EC 2.5.1.78
  (2S)-2-hydroxy-3-oxobutyl phosphate + 5-amino-6-(D-ribitylamino)uracil = 6,7-dimethyl-8-(1-D-ribityl)lumazine + phosphate + 2 H2O + H(+) [RHEA:26152]
  Evidence for the pathway: by sequence model
